3-(5'-hydroxymethyl-2'-furyl)-1-benzylindazole
organism not stated, Comparative Toxicogenomics Database, MeSH C090937

3-(5'-hydroxymethyl-2'-furyl)-1-benzylindazole results in decreased activity of protein:
- HIF1A (PMID 23108914)
